Text mining of the figure suggests these Homo sapiens genes: NLK, NOTUM, APC, SMAD4, SOST, SIAH1, SKP1, CUL1, STOM, DAAM1, RHOA, INVS, RYK

Caption: LGR6 KEGG pathway. The KEGG pathway was constructed by the Kyoto Encyclopedia of Genes and Genomes (KEGG) pathway database. The LGR6 KEGG pathway reflects the practical biological functions of LGR6 mediated through the Wnt signalling pathway
Paper: LGR6 is a potential diagnostic and prognostic marker for esophageal squamous cell carcinoma. Tianci Chai, et al. J Clin Lab Anal. 2020 Apr;34(4):e23121. PMC7171331, F7
Pathway figure: LGR6 KEGG pathway
